MNXR122561: RXN-8944.c

Reaction: NH4(+) (MNXM729302) + propanal (MNXM821) = L-alaninol (MNXM8817)
Mass and charge balanced.
Compounds:
- NH4(+) (MNXM729302; chebi:28938), H4N, charge 1, SMILES [H][N+]([H])([H])[H]
- propanal (MNXM821; chebi:17153), C3H6O, charge 0, SMILES CCC=O
- L-alaninol (MNXM8817; chebi:85422), C3H10NO, charge 1, SMILES C[C@H]([NH3+])CO

The same reaction in each source database:
- MetaCyc RXN-8944: L-alaninol => 1-propanal + ammonium
- ModelSEED rxn25253 (RXN-8944.c): L-2-aminopropan-1-ol = NH3 + Propanal
- ModelSEED rxn44574: L-2-aminopropan-1-ol = Propanal + NH4+
